enabled by gabra1 Drer
Organism: Danio rerio
Type: Gene Ontology causal activity model
Gene products: gabra1

Activities:
1. activity of gabra1 [mutant phenotype: PMID 32205311]
   part of: larval locomotory behavior [PMID 32205311]